Class: G protein-coupled receptor

Ligands:
- Approved drug: dapsone (agonist; human; Threshold=30 μM; PMID 20022913)
- Approved drug: quinine (agonist; human; PMID 20022913)
- cohumulone (agonist; pEC50 7.4; human)
- GIV3727 (antagonist; pIC50 5.2; human; PMID 20537538)

Target: TAS2R40
Family: Taste 2 receptors
Genes: human TAS2R40